AMP biosynthesis via salvage pathway in Pasteurella multocida (strain Pm70)

Class: Purine metabolism

Sub-pathway: AMP from ADP
Step 1 of 1: Adenylate kinase, gene adk (PM0284), UniProt P57837, EC 2.7.4.3
  AMP + ATP = 2 ADP [RHEA:12973]
  Location: Cytoplasm
  Evidence for the pathway: by sequence model

Sub-pathway: AMP from adenine
Step 1 of 1: Adenine phosphoribosyltransferase, gene apt (PM0363), UniProt P57841, EC 2.4.2.7
  AMP + diphosphate = 5-phospho-alpha-D-ribose 1-diphosphate + adenine [RHEA:16609]
  Location: Cytoplasm
  Evidence for the pathway: by sequence model
